Pathway figure: What Kind of Signaling Maintains Pluripotency and Viability in Human-Induced Pluripotent Stem Cells Cultured on Laminin-511 with Serum-Free Medium?
Paper: What Kind of Signaling Maintains Pluripotency and Viability in Human-Induced Pluripotent Stem Cells Cultured on Laminin-511 with Serum-Free Medium?. Yoshiki Nakashima, et al. Biores Open Access. 2016;5(1):84-93. PMC4834485, F1

Caption: Signaling pathways in serum-free on feeder culture systems. BSA acts as a nutrient for MEFs. MEFs secrete heparan sulfate proteoglycans (HSPG), fibronectin, TGF-β, IGF1, and IGF2. HSA acts as a nutrient for hiPSCs. Albumin in the culture medium promotes expression of collagen I, collagen IV, and HSPG that detoxify β-mercaptoethanol. Collagen I binds to α2β1 integrin and transduces Ras function to activate PI3K binding to AKT; activation of the latter pathway promotes self-renewal in hiPSCs. Collagen IV binds to α2β1 integrin and transduces a RhoGAP function to activate PI3K binding to AKT; activation of the latter pathway promotes cell growth in hiPSCs. With regard to downstream functions in the IGF1R and ALK5 pathways of hiPSCs, activation induces E-cadherin transcription that recruits the PI3K/AKT and ERK/MAPK. This suggests that both PI3K/AKT and MAPK/ERK signaling are required for insulin- and TGF-β-induced E-cadherin upregulation on the cell membrane. Glucose promotes fibronectin and TGF-β manifestation through c-Jun signaling. TGF-β is activated by αVβ6 integrin. The pathways that IGF1R and ALK5 activate through unidentified growth factors, which are present in the culture medium for hiPSCs, are sufficient to maintain pluripotency in hiPSCs. Transferrin regulates cellular iron uptake and, thus, is an essential culture medium ingredient. Selenium is a component of some glutathione peroxidases; these enzymes prevent oxidative damage in cells by inducing the reduction of lipid hydroperoxides. With regard to downstream functions in the FGFR and ALK4 pathways of hiPSCs, the induction of α2β1, α3β1, α6β1, and α6β4 integrin transcription requires the FGF2-FGFR signal pathway and is reinforced by ALK4-activin A signal pathway. Collagen I and HSPG concentrate on FGF2 in the vicinity of FGFR to activate laminin-332, -511, -521, and collagen IV transcription through the PI3K/AKT signaling pathway. Fibronectin is secreted by hiPSCs and binds with α8β1 integrin to promote cell survival of hiPSCs through PI3K/AKT signaling. In addition, fibronectin can also bind to αVβ1 integrin and α5β1 integrin to promote secretion of laminin-332, -511, -521, and collagen IV from hiPSCs. The pathways activated by fibronectin-integrin signaling are responsible for the secretion of ECM, which maintains pluripotency of hiPSCs. ALK4, activin-like kinase receptor-4; BSA, bovine serum albumin; ECM, extracellular matrix; ERK, extracellular signal-regulated kinase; hiPSCs, human-induced pluripotent stem cells; FGFR, fibroblast growth factor receptor; HSA, human serum albumin; IGF, insulin-like growth factor; IGF1R, insulin-like growth factor-1 receptor; MAPK, mitogen-activated protein kinase; MEF, mouse embryonic fibroblast; PI3K, phosphatidylinositol 3-kinase; TGF-β, transforming growth factor β.
